Curated lipid reactions of one Homo sapiens enzyme (SwissLipids):

1. H2O + choloyl-CoA => cholate + H+ + CoA (RHEA:14542)
2. chenodeoxycholoyl-CoA + H2O => chenodeoxycholate + H+ + CoA (RHEA:31512)
3. eicosanoyl-CoA + H2O => CoA + H+ + eicosanoate (RHEA:40148)
4. hexadecanoyl-CoA + H2O => CoA + hexadecanoate + H+ (RHEA:16646)
5. H2O + octadecanoyl-CoA => CoA + octadecanoate + H+ (RHEA:30140)
6. H2O + docosanoyl-CoA => CoA + H+ + docosanoate (RHEA:40784)
7. H2O + tetracosanoyl-CoA => H+ + CoA + tetracosanoate (RHEA:40788)
8. hexacosanoyl-CoA + H2O => H+ + CoA + hexacosanoate (RHEA:40792)
9. H2O + dodecanoyl-CoA => CoA + H+ + dodecanoate (RHEA:30136)
10. tetradecanoyl-CoA + H2O => CoA + H+ + tetradecanoate (RHEA:40120)
11. glycine + choloyl-CoA => H+ + CoA + glycocholate (RHEA:14002)
12. taurine + choloyl-CoA => taurocholate + H+ + CoA (RHEA:47101)
13. glycine + chenodeoxycholoyl-CoA => H+ + CoA + glycochenodeoxycholate (RHEA:49789)
14. taurine + chenodeoxycholoyl-CoA => CoA + taurochenodeoxycholate + H+ (RHEA:49785)
15. glycine + eicosanoyl-CoA => N-eicosanoylglycinate + H+ + CoA (RHEA:49793)
16. glycine + hexacosanoyl-CoA => N-hexacosanoylglycinate + CoA + H+ (RHEA:49773)
17. docosanoyl-CoA + glycine => H+ + CoA + N-docosanoylglycinate (RHEA:49781)

This is BAAT (Bile acid-CoA:amino acid N-acyltransferase, Q14032), Homo sapiens.